Rora: innate immunity interactions
Curated in InnateDB. Organism: Mus musculus.

- Rora interacts with Stat3 (physical association; Rora dna). chromatin immunoprecipitation array, T-helper 17 cell, spleen, PMID 20493732